The PI3K/Akt/mTOR signaling pathway
PI3K/Akt/mTOR Signaling Pathway as a Target for Colorectal Cancer Treatment. Premila D. Leiphrakpam, et al. Int J Mol Sci. 2024 Mar;25(6). PMC10970097, F1

Schematic of the PI3K/Akt/mTOR signaling pathway. Akt, protein kinase B; BAD, Bcl2-associated agonist of cell death; CRC, colorectal cancer; ERK, extracellular signal-regulated kinase; FOXO, forkhead box O; GSK3, glycogen synthase kinase-3, KRAS, kirsten rat sarcoma virus; MAPK, mitogen-activated protein kinase; MEK, mitogen-activated protein kinase kinase; MDM2, mouse double minute 2 homolog; mTOR, mammalian target of rapamycin; mTORC1, mammalian target of rapamycin complex 1; mTORC2, mammalian target of rapamycin complex 2; NF-κB, nuclear factor-kappa B; PDK1, phosphoinositide-dependent kinase 1; PI3K, phosphatidylinositol 3-kinase; PTEN, phosphatase and tensin homolog; RAF, rapidly accelerated fibrosarcoma. TSC1/2, tuberous sclerosis proteins 1/2. Created with BioRender.com (accessed on 28 December 2023)

Candidate Homo sapiens genes, from OCR of the figure and alias matching: PTEN, PDK1, KRAS, MDM2, TSC1, BAD, RHEB
